Compound: Crotanecine
KEGG compound C10284

[Properties]
  Formula: C8H13NO3
  Exact mass: 171.0895
  Mol weight: 171.19

[Classification]
  Phytochemical compounds > Alkaloids > Alkaloids derived from ornithine > Pyrrolizidine alkaloids

[Cross-references]
  CAS: 5096-50-4
  PubChem: 12470
  KNApSAcK: C00002083
  NIKKAJI: J13.426K
